Organism: Ralstonia pickettii (strain 12J)

Sub-pathway: sn-glycerol 3-phosphate from glycerol
Step 1 of 1: Glycerol kinase, gene glpK (Rpic_3334), UniProt B2UF87, EC 2.7.1.30
  glycerol + ATP = sn-glycerol 3-phosphate + ADP + H(+) [RHEA:21644]
  Regulation: Inhibited by fructose 1,6-bisphosphate (FBP).
  Evidence for the pathway: by sequence model

Pathway: glycerol degradation via glycerol kinase pathway (polyol metabolism) in Ralstonia pickettii (strain 12J).
